Synthesis pathways of melatonin from tryptophan metabolism [43]
Effect of Exogenous Melatonin Supply on Potato Plants Grown In Vitro. Andrea Kun-Nemes, et al. Antioxidants (Basel). 2025 Aug;14(8). PMC12382783, F4

Synthesis pathways of melatonin from tryptophan metabolism [43]. Abbreviations: TDC, tryptophan decarboxylase; T5H, tryptamine 5-hydroxylase; TPH, tryptophan hydroxylase; AANAT, aril-alkil-amin-N-acetyltransferase; SNAT, serotonin N-acetyltransferase; ASMT, acetylserotonin O-methyltransferase; COMT, caffeic acid O-methyltransferase
